Organism: Homo sapiens

Regulation collected from pathway and interaction resources:
FOXP3 (Forkhead box protein P3) regulates transcription of [this gene product] [HTRIdb; PMID 20554955]

Intercellular roles and location: transmembrane

Target: CCDC163
Identifier: A0A0D9SF12
Protein name: Transmembrane protein CCDC163